Pathway figure: Trypanothione biosynthetic pathway in T
Paper: Genetic Validation of Trypanosoma brucei Glutathione Synthetase as an Essential Enzyme. Chelsea Pratt, et al. Eukaryot Cell. 2014 May;13(5):614-624. PMC4060477, F1
Possible Homo sapiens genes, matched automatically to the figure's text: GNAL, GNAS

Caption: Trypanothione biosynthetic pathway in T. brucei. GS, glutathione synthetase; γ-GCS, γ-glutamylcysteine synthetase; TryS, trypanothione synthetase; TR, trypanothione reductase; ODC, ornithine decarboxylase; AdoMetDC, S-adenosylmethionine decarboxylase.
